NagR regulon
Listeria innocua Clip11262, RegPrecise 3

Biological process: N-acetylglucosamine utilization
Effector: N-acetylglucosamine-6-phosphate
Regulator family: GntR/Others
Regulator locus tag: lin0957
Regulog: NagR - Listeriaceae
Regulator type: Transcription factor
Size: 6 genes in 4 operons
Method: comparative genomics reconstruction; positions are relative to the first gene's start codon

Regulated operons:
- pfk. Sites: TCACAAGTATAGACCAATTA at -203 (score 4.7); GAAATGGAATAGACCGATAT at -149 (score 5.1). Genes: pfk (lin1606): 6-phosphofructokinase (EC 2.7.1.11).
- fbp. Site: CTTTTTGTATAGACCAATAA at -95 (score 5). Genes: fbp (lin0825): Fructose-1,6-bisphosphatase, Bacillus type (EC 3.1.3.11).
- COG3469. Site: GAATTGGTCTATATCAATTT at -123 (score 5.4). Genes: COG3469 (lin1996): Chitinase (EC 3.2.1.14).
- nagA-nagB-nagR. Site: TAATTGGTATAGACCGATTT at -39 (score 6). Genes: nagA (lin0955): N-acetylglucosamine-6-phosphate deacetylase (EC 3.5.1.25); nagB (lin0956): Glucosamine-6-phosphate deaminase (EC 3.5.99.6); nagR (lin0957): Transcriptional regulator of N-Acetylglucosamine utilization, GntR family.
